Regulatory module: Module M28: antibiotic biosynthetic process
Species: Bacillus subtilis subsp. subtilis str. 168
Database: Abasy Atlas
Enriched processes: antibiotic biosynthetic process (GO:0017000, q = 4.9e-04)
Method: natural decomposition of the regulatory network into locally independent modules

Genes:
- glcP: sugar transporter
- ntdA: NTD biosynthesis operon protein NtdA
- ntdB: NTD biosynthesis operon putative hydrolase NtdB
- ntdC: NTD biosynthesis operon putative oxidoreductase NtdC
- ntdR
